Reaction catalysed:
- dithioerythritol + thiosulfate = cis-1,2-dithiane-4,5-diol + hydrogen sulfide + sulfite + 2 H(+)
Rhea reactions: dithioerythritol + thiosulfate = cis-1,2-dithiane-4,5-diol + hydrogen sulfide + sulfite + 2 H(+) (RHEA:15121)

This is EC 2.8.1.5, thiosulfate--dithiol sulfurtransferase.
Other names: thiosulfate reductase
Class: Transferases (EC 2.-.-.-) > Transferring sulfur-containing groups (EC 2.8.-.-) > Sulfurtransferases (EC 2.8.1.-)
Comments:
- The enzyme from Chlorella shows very little activity toward monothiols such as glutathione and cysteine (cf. EC 2.8.1.3).
- The enzyme probably transfers the sulfur atom onto one thiol group to form -S-S(-), and sulfide is spontaneously expelled from this by reaction with the other thiol group.
- May be identical with EC 2.8.1.1.
